GO and KEGG pathway enrichment analyses
Dietary Pediococcus acidilactici supplementation enhances sperm quality and testicular function in roosters. Yanqiu Lv, et al. Poult Sci. 2025 Sep;104(9). PMC12241982, F6

GO and KEGG pathway enrichment analyses. (A) Network of the enriched GO terms for the mRNA targets. (B) Network of the enriched KEGG terms for the mRNA targets. (C and D) The significant differential distribution of genes associated with cell differentiation and chromatin remodeling in roosters testes. Control (n=3), the control group fed a basic diet; P2 (n=4), the treatment group fed a basic diet supplemented with Pediococcus acidilactici at 1 × 109 CFU/mL

Candidate Homo sapiens genes, from OCR of the figure and alias matching: CITED2, SNW1, ZNF703, PRKCB, MAPK9, RASGRP1, PAK5, SMAD3, HDAC2, EP300, CREBBP, PDGFRA, PRKCA, MAP2K2, MAPK10, RAC2, NFATC2, FER, PDGFRB, VEGFC, SOX9, FGFR1, FGFR2, EOMES, NFATC3, ATRX, HMGA1, AKT1, SMARCE1, NFATC1, RAC1, PDGFA, CALML3, SETD2, DNMT3A, VEGFD, PLCB2, HMGB2, PADI2, HGF, ADCY9, SUPT6H, ANGPT2, FGF23, MTA1, CTBP1, AFDN, GNA12, SIRT1, PRDM16, ARID4A, PIK3CD, PIK3R1
